Published model iRS1597: Ubiquinone and other terpenoid-quinone biosynthesis
Organism: Arabidopsis thaliana
30 reactions and 44 genes.
The model file names no subsystems; reactions are grouped by the subsystem or pathway that their identifiers have in BiGG, VMH, KEGG or MetaCyc, so a group may be only a fragment of its pathway.

reaction | equation | compartment | EC | gene rule | PMID
R01616_c: 4-Coumarate:CoA ligase (AMP-forming) | Diphosphate + AMP + H+ + p-Coumaroyl-CoA -> ATP + CoA + 4-Coumarate | cytoplasm | - | AT1G20480 or (4CL1 [AT1G51680] and ACOS5 [AT1G62940]) or 4CL3 [AT1G65060] or 4CL5 [AT3G21230] or 4CL2 [AT3G21240] or AT4G05160 | -
R08766_c: 3-(4-hydroxyphenyl)lactate hydro-lyase (4-coumarate-forming) | H2O + 4-Coumarate <-> 3-(4-Hydroxyphenyl)lactate | cytoplasm | - | AT2G22230 and AT5G10160 | -
R01717_c: chorismate hydroxymutase | Isochorismate <-> Chorismate | cytoplasm | - | EDS16 [AT1G74710] and ICS2 [AT1G18870] | -
R02253_c: trans-cinnamate,NADPH:oxygen oxidoreductase (4-hydroxylating) | NADPH + Oxygen + H+ + trans-Cinnamate -> H2O + NADP+ + 4-Coumarate | cytoplasm | - | C4H [AT2G30490] | -
R04982_c | Oxygen + 2-Hexaprenyl-6-methoxyphenol -> H2O + 2-Hexaprenyl-6-methoxy-1,4-benzoquinone | cytoplasm | - | CYP98A8 [AT1G74540] or CYP98A9 [AT1G74550] or CYP98A3 [AT2G40890] or AT3G24200 or DWF4 [AT3G50660] or BETA-OHASE 1 [AT4G25700] or BETA-OHASE 2 [AT5G52570] | -
R04984_c | NADPH + Oxygen + H+ + 2-Hexaprenyl-3-methyl-6-methoxy-1,4-benzoquinone <-> H2O + NADP+ + 2-Hexaprenyl-3-methyl-5-hydroxy-6-methoxy-1,4-benzoquinone | cytoplasm | - | YUC3 [AT1G04610] | -
R02175_c: S-adenosyl-L-methionine:2-hexaprenyl-3-methyl-5-hydroxy-6-methoxy-1,4-benzoquinone 3-O-methyltransferase | S-Adenosyl-L-methionine + 2-Hexaprenyl-3-methyl-5-hydroxy-6-methoxy-1,4-benzoquinone -> S-Adenosyl-L-homocysteine + Ubiquinone-6 | cytoplasm | - | COQ3 [AT2G30920] | -
R04711_c: S-adenosyl-L-methionine:3-hexaprenyl-4,5-dihydroxylate | S-Adenosyl-L-homocysteine + H+ + 3-Hexaprenyl-4-hydroxy-5-methoxybenzoate -> S-Adenosyl-L-methionine + 3-Hexaprenyl-4,5-dihydroxybenzoate | cytoplasm | - | COQ3 [AT2G30920] | -
R04988_c: 2-octaprenyl-6-hydroxyphenol methylase | S-Adenosyl-L-methionine + 2-Octaprenyl-6-hydroxyphenol <-> S-Adenosyl-L-homocysteine + 2-Octaprenyl-6-methoxyphenol | cytoplasm | - | MENG [AT1G23360] | -
R04983_c | S-Adenosyl-L-homocysteine + 2-Hexaprenyl-3-methyl-6-methoxy-1,4-benzoquinone -> S-Adenosyl-L-methionine + 2-Hexaprenyl-6-methoxy-1,4-benzoquinone | cytoplasm | - | AT1G50000 or PRMT1A [AT2G19670] or DIM1A [AT2G47420] or AT3G13180 or PRMT6 [AT3G20020] or AT3G27180 or PRMT7 [AT4G16570] or PRMT11 [AT4G29510] | -
R04990_c | S-Adenosyl-L-methionine + 2-Octaprenyl-6-methoxy-1,4-benzoquinone -> S-Adenosyl-L-homocysteine + 2-Octaprenyl-3-methyl-6-methoxy-1,4-benzoquinone | cytoplasm | - | AT1G50000 or PRMT1A [AT2G19670] or DIM1A [AT2G47420] or AT3G13180 or PRMT6 [AT3G20020] or AT3G27180 or PRMT7 [AT4G16570] or PRMT11 [AT4G29510] | -
R06859_c | S-Adenosyl-L-homocysteine + Phylloquinone -> S-Adenosyl-L-methionine + 2-Phytyl-1,4-naphthoquinone | cytoplasm | - | AT1G50000 or PRMT1A [AT2G19670] or DIM1A [AT2G47420] or AT3G13180 or PRMT6 [AT3G20020] or AT3G27180 or PRMT7 [AT4G16570] or PRMT11 [AT4G29510] | -
R04993_c: s-adenosylmethione:2-demethylmenaquinol methyltransferase | S-Adenosyl-L-methionine + 2-Demethylmenaquinone -> S-Adenosyl-L-homocysteine + Menaquinone | cytoplasm | - | AT1G50000 or PRMT1A [AT2G19670] or DIM1A [AT2G47420] or AT3G13180 or PRMT6 [AT3G20020] or AT3G27180 or PRMT7 [AT4G16570] or PRMT11 [AT4G29510] | -
R07501_c | S-Adenosyl-L-methionine + 2-Methyl-6-phytylquinol <-> S-Adenosyl-L-homocysteine + 2,3-Dimethyl-5-phytylquinol | cytoplasm | - | MENG [AT1G23360] | -
R07504_c: S-adenosyl-L-methionine:delta-tocopherol 5-O-methyltransferase | S-Adenosyl-L-homocysteine + beta-Tocopherol -> S-Adenosyl-L-methionine + delta-Tocopherol | cytoplasm | - | G-TMT [AT1G64970] | -
R07503_c | delta-Tocopherol -> 2-Methyl-6-phytylquinol | cytoplasm | - | VTE1 [AT4G32770] | -
R07500_c: phytyl-diphosphate:homogentisate phytyltransferase (decarboxylating) | CO2 + Diphosphate + 2-Methyl-6-phytylquinol -> H+ + Homogentisate + Phytyl diphosphate | cytoplasm | - | HPT1 [AT2G18950] | -
R02521_c: 4-Hydroxyphenylpyruvate:oxygen oxidoreductase | CO2 + Homogentisate -> Oxygen + 3-(4-Hydroxyphenyl)pyruvate | cytoplasm | - | PDS1 [AT1G06570] | -
R00734_c: L-Tyrosine:2-oxoglutarate aminotransferase | L-Glutamate + 3-(4-Hydroxyphenyl)pyruvate <-> 2-Oxoglutarate + L-Tyrosine | cytoplasm | - | - | -
R08165_c: 2-succinyl-5-enolpyruvyl-6-hydroxy-3-cyclohexene-1-carboxylate | 2-Oxoglutarate + Isochorismate -> CO2 + 2-Succinyl-5-enolpyruvyl-6-hydroxy-3-cyclohexene-1-carboxylate | cytoplasm | - | PHYLLO [AT1G68890] | -
R08782_c: all-trans-nonaprenyl-diphosphate:homogentisate nonaprenyltransferase | H+ + Homogentisate + all-trans-Nonaprenyl diphosphate <-> CO2 + Diphosphate + 2-Methyl-6-solanyl-1,4-benzoquinol | cytoplasm | - | cPT4 [AT5G58770] | -
R06858_c | 1,4-Dihydroxy-2-naphthoate + Phytyl diphosphate -> CO2 + Diphosphate + H+ + 2-Phytyl-1,4-naphthoquinone | cytoplasm | - | SPS2 [AT1G17050] or ABC4 [AT1G60600] or SPS1 [AT1G78510] or COS1 [AT2G44050] or COX10 [AT2G44520] | -
R07502_c | 2,3-Dimethyl-5-phytylquinol -> gamma-Tocopherol | cytoplasm | - | VTE1 [AT4G32770] | -
R04989_c | NADPH + Oxygen + 2-Octaprenyl-6-methoxyphenol <-> H2O + NADP+ + H+ + 2-Octaprenyl-6-methoxy-1,4-benzoquinone | cytoplasm | - | YUC3 [AT1G04610] | -
R05615_c: all-trans-octaprenyl-diphosphate:4-hydroxybenzoate | 4-Hydroxybenzoate + all-trans-Octaprenyl diphosphate <-> Diphosphate + 3-Octaprenyl-4-hydroxybenzoate | cytoplasm | - | SPS2 [AT1G17050] | -
R04986_c: 3-octaprenyl-4-hydroxybenzoate carboxy-lyase | H+ + 3-Octaprenyl-4-hydroxybenzoate <-> CO2 + 2-Octaprenylphenol | cytoplasm | - | AT4G09520 | -
R05616_c | 4-Hydroxybenzoate + all-trans-Hexaprenyl diphosphate -> Diphosphate + 3-Hexaprenyl-4-hydroxybenzoate | cytoplasm | - | SPS2 [AT1G17050] or ABC4 [AT1G60600] or SPS1 [AT1G78510] or COS1 [AT2G44050] or COX10 [AT2G44520] | -
R07263_c | H2O + 1,4-Dihydroxy-2-naphthoyl-CoA <-> H+ + 2-Succinylbenzoyl-CoA | cytoplasm | - | ECHID [AT1G60550] | -
R05617_c | 37 1,4-Dihydroxy-2-naphthoate + 14 all-trans-Octaprenyl diphosphate <-> 27 CO2 + 14 Diphosphate + 121 H+ + 47 2-Demethylmenaquinone | cytoplasm | - | SPS2 [AT1G17050] or ABC4 [AT1G60600] or SPS1 [AT1G78510] or COS1 [AT2G44050] or COX10 [AT2G44520] | -
R08589_c: R08589 | 12 Cyclic de-hypoxanthine futalosine <-> 25 H+ + 14 1,4-Dihydroxy-6-naphthoate | cytoplasm | - | CYP78A8 [AT1G01190] | -